Regulon: CRF8 regulon
Species: Arabidopsis thaliana
Database: AGRIS AtRegNet
Regulator gene: AT1G71130, Integrase-type DNA-binding superfamily protein

Targets (2):
- AT5G60720, electron transporter, putative (Protein of unknown function, DUF547): direct, Taylor-Teeples et al. 2014, PMID 25533953
- IRX6 (AT5G15630), COBRA-like extracellular glycosyl-phosphatidyl inositol-anchored protein family: direct, Taylor-Teeples et al. 2014, PMID 25533953
